# hsa-miR-1470

Organism: Mus musculus
Source: miRTarBase
Content: experimentally tested microRNA to target interactions; genes are those of the organism named

Weak evidence from HITS-CLIP聽, PMID 24038734 (1):
Timp3
